A lipid-related gene of Arabidopsis thaliana (LIPID MAPS Proteome Database).

Summary: encodes an endoplasmic reticulum-targeted geranylgeranyl pyrophosphate synthase
Similarity: Belongs to the FPP/GGPP synthase family.
GO function: transferase activity (IEA)
GO process: isoprenoid biosynthetic process (IEA)
Domains: Isoprenoid synthase domain; Polyprenyl synthetase; Polyprenyl synthetase-related

Together, these records describe GGPS2, geranylgeranyl pyrophosphate synthase 2 (Arabidopsis thaliana).